HP: pathway-derived functional interactions
Reactome functional interaction network. Organism: Homo sapiens.

HP is acted on by [expression control] CEBPB.
HP is functionally linked, without direction, to [same complex, shared input] CD163, HBA1, HBB.